3'-nucleotidase
Rhea reaction RHEA:10144

Enzyme classification: EC 3.1.3.6, 3'-nucleotidase
Equation: a ribonucleoside 3'-phosphate + H2O = a ribonucleoside + phosphate
Left side:
- a ribonucleoside 3'-phosphate [ribonucleoside 3'-monophosphate(2−)]: CHEBI:13197; formula C5H8O7PR, charge -2; SMILES [1*][C@@H]1O[C@H](CO)[C@@H](OP(=O)([O-])[O-])[C@H]1O
- H2O [water]: CHEBI:15377; formula H2O, charge 0; SMILES O
Right side:
- a ribonucleoside [ribonucleoside]: CHEBI:18254; formula C5H9O4R, charge 0; SMILES *[C@@H]1O[C@H](CO)[C@@H](O)[C@H]1O
- phosphate [hydrogenphosphate]: CHEBI:43474; formula HO4P, charge -2; SMILES O=P([O-])([O-])O
Reaction SMILES (left to right): [1*][C@@H]1O[C@H](CO)[C@@H](OP(=O)([O-])[O-])[C@H]1O.[H]O[H]>>*[C@@H]1O[C@H](CO)[C@@H](O)[C@H]1O.O=P([O-])([O-])O
Status: approved, chemically balanced.
Gene Ontology function: GO:0008254 3'-nucleotidase activity
Cross-references: EcoCyc 3-NUCLEOTID-RXN; MetaCyc 3-NUCLEOTID-RXN; KEGG R03060
Specific form of: a phosphate monoester + H2O = an alcohol + phosphate (RHEA:15017)
General form of 4 reaction(s):
- 3'-GMP + H2O = guanosine + phosphate (RHEA:27862)
- 3'-UMP + H2O = uridine + phosphate (RHEA:27890)
- 3'-CMP + H2O = cytidine + phosphate (RHEA:27894)
- 3'-AMP + H2O = adenosine + phosphate (RHEA:27898)

Enzymes curated in Swiss-Prot (65 proteins, 63 organisms):
- Bacillus subtilis (strain 168): yfkN, Trifunctional nucleotide phosphoesterase protein YfkN (O34313; experimental; PMID:14688230)
- Escherichia coli (strain K12): cpdB, 2',3'-cyclic-nucleotide 2'-phosphodiesterase/3'-nucleotidase (P08331; experimental; PMID:3005231); surE, 5'/3'-nucleotidase SurE (P0A840; experimental; PMID:15489502)
- Penicillium sp: Nuclease PA3 (P24504; experimental; PMID:1964878)
- Citrobacter koseri (strain ATCC BAA-895 / CDC 4225-83 / SGSC4696): surE, 5'/3'-nucleotidase SurE (A8ANV8; by sequence model)
- Cronobacter sakazakii (strain ATCC BAA-894) (Enterobacter sakazakii): surE, 5'/3'-nucleotidase SurE (A7MJ60; by sequence model)
- Edwardsiella ictaluri (strain 93-146): surE, 5'/3'-nucleotidase SurE (C5BGI8; by sequence model)
- Enterobacter sp. (strain 638): surE, 5'/3'-nucleotidase SurE (A4WDU9; by sequence model)
- Erwinia tasmaniensis (strain DSM 17950 / CFBP 7177 / CIP 109463 / NCPPB 4357 / Et1/99): surE, 5'/3'-nucleotidase SurE (B2VG26; by sequence model)
- Escherichia coli (strain 55989 / EAEC): surE, 5'/3'-nucleotidase SurE (B7LEG2; by sequence model)
- Escherichia coli (strain ATCC 8739 / DSM 1576 / NBRC 3972 / NCIMB 8545 / WDCM 00012 / Crooks): surE, 5'/3'-nucleotidase SurE (B1IUT5; by sequence model)
- Escherichia coli (strain K12 / DH10B): surE, 5'/3'-nucleotidase SurE (B1XCS0; by sequence model)
- Escherichia coli (strain K12 / MC4100 / BW2952): surE, 5'/3'-nucleotidase SurE (C4ZZP8; by sequence model)
- Escherichia coli (strain SE11): surE, 5'/3'-nucleotidase SurE (B6I6D4; by sequence model)
- Escherichia coli (strain UTI89 / UPEC): surE, 5'/3'-nucleotidase SurE (Q1R7U7; by sequence model)
- Escherichia coli O127:H6 (strain E2348/69 / EPEC): surE, 5'/3'-nucleotidase SurE (B7UHG3; by sequence model)
- Escherichia coli O139:H28 (strain E24377A / ETEC): surE, 5'/3'-nucleotidase SurE (A7ZQI8; by sequence model)
- Escherichia coli O157:H7: surE, 5'/3'-nucleotidase SurE (P0A842; by sequence model)
- Escherichia coli O157:H7 (strain EC4115 / EHEC): surE, 5'/3'-nucleotidase SurE (B5Z3A6; by sequence model)
- Escherichia coli O17:K52:H18 (strain UMN026 / ExPEC): surE, 5'/3'-nucleotidase SurE (B7N6X4; by sequence model)
- Escherichia coli O1:K1 / APEC: surE, 5'/3'-nucleotidase SurE (A1AET8; by sequence model)
- Escherichia coli O45:K1 (strain S88 / ExPEC): surE, 5'/3'-nucleotidase SurE (B7MKL8; by sequence model)
- Escherichia coli O6:H1 (strain CFT073 / ATCC 700928 / UPEC): surE, 5'/3'-nucleotidase SurE (P0A841; by sequence model)
- Escherichia coli O6:K15:H31 (strain 536 / UPEC): surE, 5'/3'-nucleotidase SurE (Q0TEB4; by sequence model)
- Escherichia coli O7:K1 (strain IAI39 / ExPEC): surE, 5'/3'-nucleotidase SurE (B7NT88; by sequence model)
- Escherichia coli O8 (strain IAI1): surE, 5'/3'-nucleotidase SurE (B7LXF6; by sequence model)
- Escherichia coli O81 (strain ED1a): surE, 5'/3'-nucleotidase SurE (B7MZ45; by sequence model)
- Escherichia coli O9:H4 (strain HS): surE, 5'/3'-nucleotidase SurE (A8A3M3; by sequence model)
- Escherichia fergusonii (strain ATCC 35469 / DSM 13698 / CCUG 18766 / IAM 14443 / JCM 21226 / LMG 7866 / NBRC 102419 / NCTC 12128 / CDC 0568-73): surE, 5'/3'-nucleotidase SurE (B7LWJ1; by sequence model)
- Haemophilus influenzae (strain ATCC 51907 / DSM 11121 / KW20 / Rd): cpdB, 2',3'-cyclic-nucleotide 2'-phosphodiesterase/3'-nucleotidase (P44764)
- Klebsiella variicola (strain 342) (Klebsiella pneumoniae): surE, 5'/3'-nucleotidase SurE (B5XV37; by sequence model)
- Photorhabdus laumondii subsp. laumondii (strain DSM 15139 / CIP 105565 / TT01) (Photorhabdus luminescens subsp. laumondii): surE, 5'/3'-nucleotidase SurE (Q7N8K4; by sequence model)
- Proteus mirabilis (strain HI4320): surE, 5'/3'-nucleotidase SurE (B4F224; by sequence model)
- Salmonella arizonae (strain ATCC BAA-731 / CDC346-86 / RSK2980): surE, 5'/3'-nucleotidase SurE (A9MF31; by sequence model)
- Salmonella choleraesuis (strain SC-B67): surE, 5'/3'-nucleotidase SurE (Q57KJ7; by sequence model)
- Salmonella enteritidis PT4 (strain P125109): surE, 5'/3'-nucleotidase SurE (B5QW15; by sequence model)
- Salmonella gallinarum (strain 287/91 / NCTC 13346): surE, 5'/3'-nucleotidase SurE (B5RDQ0; by sequence model)
- Salmonella newport (strain SL254): surE, 5'/3'-nucleotidase SurE (B4T454; by sequence model)
- Salmonella paratyphi A (strain AKU_12601): surE, 5'/3'-nucleotidase SurE (B5BEY1; by sequence model)
- Salmonella paratyphi A (strain ATCC 9150 / SARB42): surE, 5'/3'-nucleotidase SurE (Q5PEG4; by sequence model)
- Salmonella paratyphi B (strain ATCC BAA-1250 / SPB7): surE, 5'/3'-nucleotidase SurE (A9N2D0; by sequence model)
- Salmonella schwarzengrund (strain CVM19633): surE, 5'/3'-nucleotidase SurE (B4TTV8; by sequence model)
- Salmonella typhi: surE, 5'/3'-nucleotidase SurE (P66882; by sequence model)
- Salmonella typhimurium (strain LT2 / SGSC1412 / ATCC 700720): cpdB, 2',3'-cyclic-nucleotide 2'-phosphodiesterase/3'-nucleotidase (P26265); surE, 5'/3'-nucleotidase SurE (P66881; by sequence model)
- Serratia proteamaculans (strain 568): surE, 5'/3'-nucleotidase SurE (A8G9Z5; by sequence model)
- Shigella boydii serotype 18 (strain CDC 3083-94 / BS512): surE, 5'/3'-nucleotidase SurE (B2TZI7; by sequence model)
- Shigella boydii serotype 4 (strain Sb227): surE, 5'/3'-nucleotidase SurE (Q31XA6; by sequence model)
- Shigella dysenteriae serotype 1 (strain Sd197): surE, 5'/3'-nucleotidase SurE (Q32CI6; by sequence model)
- Shigella flexneri: surE, 5'/3'-nucleotidase SurE (Q83JY2; by sequence model)
- Shigella flexneri serotype 5b (strain 8401): surE, 5'/3'-nucleotidase SurE (Q0T1H5; by sequence model)
- Shigella sonnei (strain Ss046): surE, 5'/3'-nucleotidase SurE (Q3YYB8; by sequence model)
- Sodalis glossinidius (strain morsitans): surE, 5'/3'-nucleotidase SurE (Q2NVM2; by sequence model)
- Wigglesworthia glossinidia brevipalpis: surE, 5'/3'-nucleotidase SurE (Q8D2P7; by sequence model)
- Yersinia enterocolitica: cpdB, 2',3'-cyclic-nucleotide 2'-phosphodiesterase/3'-nucleotidase (P53052)
- Yersinia enterocolitica serotype O:8 / biotype 1B (strain NCTC 13174 / 8081): surE, 5'/3'-nucleotidase SurE (A1JJT7; by sequence model)
- Yersinia pestis: surE, 5'/3'-nucleotidase SurE (Q8ZBP9; by sequence model)
- Yersinia pestis (strain Pestoides F): surE, 5'/3'-nucleotidase SurE (A4TQ00; by sequence model)
- Yersinia pestis bv. Antiqua (strain Angola): surE, 5'/3'-nucleotidase SurE (A9R116; by sequence model)
- Yersinia pestis bv. Antiqua (strain Antiqua): surE, 5'/3'-nucleotidase SurE (Q1C475; by sequence model)
- Yersinia pestis bv. Antiqua (strain Nepal516): surE, 5'/3'-nucleotidase SurE (Q1CLR3; by sequence model)
- Yersinia pseudotuberculosis serotype I (strain IP32953): surE, 5'/3'-nucleotidase SurE (Q66EC0; by sequence model)
- Yersinia pseudotuberculosis serotype IB (strain PB1/+): surE, 5'/3'-nucleotidase SurE (B2K580; by sequence model)
- Yersinia pseudotuberculosis serotype O:1b (strain IP 31758): surE, 5'/3'-nucleotidase SurE (A7FLX5; by sequence model)
- Yersinia pseudotuberculosis serotype O:3 (strain YPIII): surE, 5'/3'-nucleotidase SurE (B1JJF5; by sequence model)

Literature: PMID:14688230
